# Apoptotic bodies
Organism: Homo sapiens
Source: Vesiclepedia, vesicle

Members (762):
- AARS1, ABCE1, ABCF1, ABCF2, ABHD10, ACAA1, ACAA2, ACADM, ACAT1, ACAT2, ACLY, ACO1, ACO2, ACOT7, ACSL4, ACTB, ACTC1, ACTG1, ACTN1, ACTN4, ACTR1A, ACTR2, ACTR3, ADA, ADAM10, ADH5, AHCY, AHCYL1, AHSA1, AIFM1, AIMP2, AKR1B1, ALB, ALDH18A1, ALDH4A1, ALDH9A1, ALDOA, ALDOC, ANP32A, ANXA1, ANXA11, ANXA2, ANXA4, ANXA5, ANXA6, ANXA7, AP1S1, AP2B1, APEH, APRT
- ARF1, ARHGDIA, ARHGDIB, ARHGEF2, ARPC1B, ARPC2, ARPC4, ARPC5, ASS1, ATAD3A, ATIC, ATL3, ATP1A1, ATP1B3, ATP2B4, ATP5F1A, ATP5F1B, ATP5F1C, ATP5MF, ATP5MG, ATP5MK, ATP5PB, ATP5PD, ATP5PF, ATP5PO, ATP6V1A, ATP6V1B2, ATP6V1E1, ATXN10, BAG2, BANF1, BDH2, BLMH, BSG, BTF3, C1QBP, CACYBP, CAD, CALM1, CALM2, CALM3, CALR, CAND1, CANX, CAP1, CAPG, CAPN1, CAPRIN1, CAPZA1, CAPZA2
- CAPZB, CARS1, CAT, CCT2, CCT3, CCT4, CCT5, CCT6A, CCT7, CCT8, CD5, CD81, CD99, CDC42, CDK1, CDK6, CDV3, CFL1, CHMP6, CLIC1, CLPP, CLTC, CMPK1, CNDP2, CNN2, CNOT1, CNP, COPA, COPB1, COPB2, COPG1, CORO1A, CORO1C, COX4I1, COX5A, CS, CSE1L, CTPS1, CTSD, CYB5R3, CYCS, CYFIP2, DARS1, DBN1, DBNL, DCTN1, DCTN2, DDAH2, DDB1, DDOST
- DDX1, DDX17, DDX39B, DDX3X, DDX5, DDX6, DEF6, DHCR7, DHPS, DHX9, DIAPH1, DLD, DNAJA1, DNAJA2, DNAJB1, DNM2, DOCK2, DPYSL2, DRG1, DSTN, DUT, DYNC1H1, ECH1, ECHS1, EEF1A1, EEF1B2, EEF1D, EEF1E1, EEF1G, EEF2, EIF2S1, EIF2S2, EIF2S3, EIF3A, EIF3B, EIF3C, EIF3CL, EIF3E, EIF3F, EIF3H, EIF3I, EIF3L, EIF3M, EIF4A1, EIF4A3, EIF4B, EIF4G1, EIF4G2, EIF5A, EIF5B
- ELAVL1, ELMO1, ENO1, ENO2, EPB41L2, EPHB2, EPHX2, EPRS1, ERO1A, ERP29, ESD, ESYT1, ESYT2, ETFA, ETFB, EXOC4, EXOC8, EZR, F3, FABP5, FARSA, FASN, FDFT1, FDPS, FERMT3, FH, FKBP4, FLNA, FLNB, FUS, FXR1, G3BP1, G6PD, GANAB, GAPDH, GARS1, GART, GCN1, GDI1, GDI2, GFPT1, GGH, GLIPR2, GLO1, GLRX3, GLS, GLUD1, GMFG, GNAI2, GNAI3
- GNAQ, GNAS, GNB1, GNB2, GNPDA1, GOT2, GPI, GRN, GRPEL1, GRSF1, GSPT1, GSTM3, GSTO1, GSTP1, H1-2, H1-5, H2AX, H2BC12, H2BC14, H2BC15, H2BC18, H2BC5, H2BC7, H2BC9, H3C15, H4C4, HADH, HADHA, HADHB, HDHD5, HEXA, HIBADH, HLA-A, HMGCS1, HNRNPA0, HNRNPA1, HNRNPA2B1, HNRNPA3, HNRNPAB, HNRNPC, HNRNPD, HNRNPF, HNRNPH1, HNRNPH3, HNRNPK, HNRNPL, HNRNPM, HNRNPR, HNRNPU, HPRT1
- HSD17B10, HSD17B4, HSP90AA1, HSP90AB1, HSP90B1, HSPA14, HSPA4, HSPA4L, HSPA5, HSPA8, HSPA9, HSPD1, HSPE1, HSPH1, HTATSF1, HUWE1, HYOU1, IARS1, ICAM2, ICAM3, IDH2, IDH3A, IDH3B, IGF2BP1, IGF2BP3, ILF2, ILF3, IMMT, IMPDH1, IMPDH2, IPO4, IPO5, IQGAP1, IQGAP2, ITGA4, ITGB1, KARS1, KIF23, KIF5B, KPNA2, KPNA4, KPNB1, KRT1, KRT10, KRT14, KRT16, KRT17, KRT2, KRT5, KRT6A
- KRT9, LAMP2, LAMTOR1, LAP3, LARS1, LCK, LCP1, LDHA, LDHB, LETM1, LMNB1, LNPEP, LRPPRC, LRRC47, LSS, LTA4H, MAGEA4, MAGEB2, MANF, MAP4K4, MAPRE1, MARCKSL1, MARS1, MATR3, MCM2, MCM3, MCM4, MCM5, MCM6, MCM7, MCTS1, MDH1, MDH2, ME2, METAP1, MIF, MLEC, MPP1, MRPL12, MSN, MT-CO2, MTDH, MTHFD1, MTHFD1L, MTHFD2, MYH10, MYH9, MYL12A, MYL12B, MYL6
- MYO18A, MYO1B, MYO1G, MZB1, NAA15, NACA, NAP1L1, NAP1L4, NAPA, NARS1, NASP, NCAPD2, NCL, NME1, NMT1, NNT, NPEPPS, NPM1, NRAS, NSF, NSFL1C, NTPCR, NUCKS1, NUDC, NUP93, ORM1, OXCT1, OXSR1, P4HB, PA2G4, PABPC1, PAFAH1B2, PAICS, PAK2, PARK7, PARP1, PCBP1, PCBP2, PCNA, PDAP1, PDCD6IP, PDIA3, PDIA4, PDIA6, PEBP1, PFAS, PFDN2, PFDN5, PFKP, PFN1
- PGAM1, PGD, PGK1, PHB1, PHB2, PHGDH, PKM, PKN1, PMPCA, PMPCB, PNP, PPA1, PPA2, PPIA, PPIB, PPP1CA, PPP1R7, PPP2CA, PPP2CB, PPP2R1A, PPP2R2A, PPP2R5E, PPP5C, PRDX1, PRDX2, PRDX3, PRDX5, PRDX6, PREP, PRKAR1A, PRKCA, PRKCSH, PRKDC, PRMT5, PRPS1, PRPS2, PRPSAP1, PSAP, PSAT1, PSMA1, PSMA2, PSMA3, PSMA4, PSMA5, PSMA6, PSMA7, PSMB1, PSMB2, PSMB3, PSMB4
- PSMB5, PSMB6, PSMB7, PSMB9, PSMC1, PSMC2, PSMC3, PSMC4, PSMC5, PSMC6, PSMD1, PSMD11, PSMD12, PSMD13, PSMD14, PSMD2, PSMD3, PSMD5, PSMD6, PSMD7, PSME1, PSME2, PTBP1, PTGES3, PTGS2, PTMA, PTPRC, PYCR2, QARS1, RAB10, RAB11B, RAB1A, RAB2A, RAB35, RAB5C, RAB7A, RAB8B, RAC1, RAC2, RACGAP1, RACK1, RAD23A, RALA, RAN, RANBP1, RANBP3, RAP1A, RAP1B, RAP1GDS1, RAP2B
- RARS1, RBMX, RCC2, RFC4, RHOA, RHOG, RNH1, RPL10, RPL10A, RPL11, RPL12, RPL13, RPL13A, RPL14, RPL15, RPL17, RPL18, RPL18A, RPL19, RPL21, RPL22, RPL23, RPL23A, RPL24, RPL26, RPL27, RPL27A, RPL28, RPL3, RPL30, RPL31, RPL34, RPL36, RPL4, RPL5, RPL6, RPL7, RPL7A, RPL8, RPL9P8, RPLP0, RPLP1, RPLP2, RPN1, RPN2, RPS10, RPS11, RPS12, RPS13, RPS14
- RPS15, RPS15A, RPS16, RPS17, RPS18, RPS19, RPS2, RPS20, RPS23, RPS24, RPS26, RPS27, RPS27A, RPS28, RPS3, RPS3A, RPS4X, RPS5, RPS6, RPS7, RPS8, RPS9, RPSA, RRM1, RTN4, RTRAF, RUVBL1, RUVBL2, SARS1, SDHA, SDHB, SEC22B, SEPTIN1, SEPTIN2, SEPTIN6, SEPTIN7, SEPTIN9, SERBP1, SET, SFPQ, SFXN1, SHMT2, SLC1A4, SLC1A5, SLC25A3, SLC25A5, SLC25A6, SLC2A1, SLC3A2, SLC4A7
- SLC7A5, SLK, SND1, SNRPD1, SNRPD2, SNRPD3, SNU13, SPTAN1, SPTBN1, SRP19, SRP68, SRP72, SRP9, SRPRB, SRSF1, SRSF2, SRSF3, SRSF7, SSB, SSBP1, SSR4, ST13, STIP1, STMN1, STOML2, STRAP, STX4, SUPT16H, SYNCRIP, SYPL1, TAGLN2, TARDBP, TARS1, TBCA, TBCB, TBCD, TCP1, TFRC, TKT, TMED10, TMOD3, TMPO, TMSB4X, TMX1, TNPO1, TOMM22, TPD52, TPD52L2, TPI1, TPM3
- TPM4, TPP2, TRAP1, TRIP13, TSPYL5, TTLL12, TUBA1A, TUBA1B, TUBA1C, TUBB, TUBB4A, TUBB4B, TUBB6, TUFM, TXN, TXNDC5, TXNL1, TXNRD1, TYMS, U2AF1, U2AF2, UBA1, UBAP2L, UBE2N, UBE2O, UBR4, UGP2, UMPS, UNC45A, UPF1, UQCRC1, UQCRC2, UQCRFS1, USP14, USP47, VARS1, VAT1, VBP1, VCP, VDAC1, VDAC2, VDAC3, VIM, VPS35, WARS1, WDR1, WDR77, XPNPEP1, XPO1, XPO5
- XRCC5, XRCC6, YARS1, YBX1, YWHAB, YWHAE, YWHAG, YWHAH, YWHAQ, YWHAZ, ZAP70, ZC3HAV1